Reaction catalysed:
- an N(2)-acyl-L-glutamine + H2O = a carboxylate + L-glutamine
Rhea reactions: an N(2)-acyl-L-glutamine + H2O = a carboxylate + L-glutamine (RHEA:59984); N(2)-(3-hydroxy-3-methylhexanoyl)-L-glutaminate + H2O = 3-hydroxy-3-methylhexanoate + L-glutamine (RHEA:60036); N(2)-[(2E)-3-methylhex-2-enoyl]-L-glutaminate + H2O = (2E)-3-methylhex-2-enoate + L-glutamine (RHEA:60040)
Cofactors recorded on its proteins: Zn(2+) (1)

Swiss-Prot proteins (1 in 1 organisms):
- Corynebacterium striatum: agaA (Q8GGD4)

This is EC 3.5.1.133, N(alpha)-acyl-L-glutamine aminoacylase.
Other names: AMRE; axillary malodor releasing enzyme
Class: Hydrolases (EC 3.-.-.-) > Acting on carbon-nitrogen bonds, other than peptide bonds (EC 3.5.-.-) > In linear amides (EC 3.5.1.-)
Comments:
- Requires Zn(2+).
- The enzyme, characterized from the bacterium Corynebacterium sp.Ax20, hydrolyzes odorless N(alpha)-acyl-L-glutamine conjugates of short-and medium-chain fatty acids, releasing axillary malodor compounds.
- While the enzyme is highly specific for the L-glutamine moiety, it is quite promiscuous regarding the acyl moiety.
- The two most common products of the enzyme's activity in axillary secretions are (2E)-3-methylhex-2-enoate and 3-hydroxy-3-methylhexanoate.
